EC 2.4.1.18, 1,4-alpha-glucan branching enzyme (SABIO-RK enzyme)
Other names: (1->4)-alpha-D-glucan:(1->4)-alpha-D-glucan 6-alpha-D-[(1->4)-alpha-D-glucano]-transferase; branching enzyme; amylo-(1,4->1,6)-transglycosylase; Q-enzyme; alpha-glucan-branching glycosyltransferase; amylose isomerase; enzymatic branching factor; branching glycosyltransferase; enzyme Q; glucosan transglycosylase; glycogen branching enzyme; plant branching enzyme; alpha-1,4-glucan:alpha-1,4-glucan-6-glycosyltransferase; starch branching enzyme; 1,4-alpha-D-glucan:1,4-alpha-D-glucan 6-alpha-D-(1,4-alpha-D-glucano)-transferase
Class: Transferases > Glycosyltransferases > Hexosyltransferases

Reactions measured:
- Amylose <-> Starch